FGF1: pathway-derived functional interactions
Reactome functional interaction network. Organism: Homo sapiens.

FGF1 acts on [activation, catalysis] HRAS, KRAS, NRAS.
FGF1 acts on [catalysis, same complex, shared input] RPS27A, UBA52, UBB, UBC.
FGF1 acts on and is acted on by [activation, catalysis, shared input] FGF10, FGF2, FGF22, FGF7.
FGF1 acts on and is acted on by [catalysis, same complex, shared input] FGFR2, FGFR3, FGFR4, FRS2.
FGF1 acts on and is acted on by [catalysis, shared input] FGF16, FGF17, FGF18, FGF19, FGF20, FGF23, FGF3, FGF4, FGF5, FGF6, FGF8, FGF9, KLB.
FGF1 acts on and is inhibited (-) by [catalysis, inhibition, same complex, shared input] FGFR1.
FGF1 is acted on by [activation] FGFBP1, GIPC1, IL1RAP, IL1RL1, IL33, IRAK1, IRAK4, MYD88, TGFBR3, TRAF6.
FGF1 is acted on by [catalysis] MAPK1, MAPK3.
FGF1 is acted on by [expression control] ETS2, REST.
FGF1 is functionally linked, without direction, to [activation, inhibition] ANOS1.
FGF1 is functionally linked, without direction, to [same complex, shared input] CBL, FLRT1, FLRT2, FLRT3, FRS3, GAB1, GRB2, PIK3CA, PIK3R1, PLCG1, PTPN11, SHC1, SOS1.
FGF1 is functionally linked, without direction, to [same complex] PIK3CB, PIK3R2, SSH1.
FGF1 is functionally linked, without direction, to [shared input] PAK4.